MNXR99788: reaction in the MetaNetX namespace

Reaction: 2 UDP + L2n2cdl4n4m2masn = 2 UDP-alpha-D-galactose + N2cdl4n4m2masn
Not balanced or not checked.
Compounds:
- UDP (MNXM1102128; chebi:58223), C9H11N2O12P2, charge -3, SMILES O=C1C=CN([C@@H]2O[C@H](COP(=O)([O-])OP(=O)([O-])[O-])[C@@H](O)[C@H]2O)C(=O)N1
- L2n2cdl4n4m2masn (MNXM164879; biggM:l2n2cdl4n4m2masn)
- UDP-alpha-D-galactose (MNXM1104754; chebi:66914), C15H22N2O17P2, charge -2, SMILES O=C1C=CN([C@@H]2O[C@H](COP(=O)([O-])OP(=O)([O-])O[C@H]3O[C@H](CO)[C@H](O)[C@H](O)[C@H]3O)[C@@H](O)[C@H]2O)C(=O)N1
- N2cdl4n4m2masn (MNXM164989; biggM:n2cdl4n4m2masn)

The same reaction in each source database:
- BiGG G14N17g: 2 H+ + 2 UDP C9H11N2O12P2 + L2n2cdl4n4m2masn[g] = 2 UDPgalactose + N2cdl4n4m2masn[g]
